Transcription factor: ZBTB16 (zinc finger and BTB domain containing 16)
Species: Homo sapiens
Database: TRRUST v2
Content: regulatory links found by sentence-based text mining and checked by hand

Activated targets (3):
- CRABP1 (cellular retinoic acid binding protein 1): PMID 18000064
- SOX9 (SRY-box transcription factor 9): PMID 21547890
- CXCR4 (C-X-C motif chemokine receptor 4): PMID 18568019

Repressed targets (3):
- BCL2 (BCL2 apoptosis regulator): PMID 14769944
- BID (BH3 interacting domain death agonist): PMID 20731660
- CCNA2 (cyclin A2): PMID 20731660, 14527952

Targets, direction not stated (4):
- LEF1 (lymphoid enhancer binding factor 1): PMID 19723763
- GFI1 (growth factor independent 1 transcriptional repressor): PMID 19723763
- CEBPA (CCAAT enhancer binding protein alpha): PMID 19723763
- ID2 (inhibitor of DNA binding 2): PMID 19723763
